Relations of Homo sapiens MICAL1 in Comparative Toxicogenomics Database, through Pathway Commons
Pathway Commons computed the links between genes from records about chemicals. Many just mean that two genes share a chemical or a treatment in the cited papers.

MICAL1 has its expression controlled by INS [PMID 28628672]; NOG [PMID 27188386]; TGFB1 [PMID 30165855].
MICAL1 is affected by 17beta-estradiol [PMID 30165855]; 17beta-hydroxy-5alpha-androstan-3-one [PMID 29581250]; 2,2',4,4'-Tetrabromodiphenyl ether [PMID 31675489]; 2,2',5,5'-tetrachlorobiphenyl [PMID 36804509]; 3-isobutyl-1-methyl-7H-xanthine [PMID 28628672]; FR900359 [PMID 37730182]; acrylamide [PMID 32763439]; aflatoxin B1 [PMID 27153756]; aristolochic acid A [PMID 33212167]; benzo[a]pyrene [PMID 21632981, 22228805, 26238291, 27901495]; bisphenol A [PMID 28628672, 31601247, 31675489]; bisphenol F [PMID 28628672]; caffeine [PMID 35688186]; calcitriol [PMID 21592394]; cannabidiol [PMID 27714895]; cisplatin [PMID 27594783]; clothianidin [PMID 31626844]; copper(II) sulfate [PMID 19549813]; cyclosporin A [PMID 21632981, 25562108, 27989131]; decabromodiphenyl ether [PMID 31675489]; dexamethasone [PMID 28628672]; dorsomorphin [PMID 27188386]; indometacin [PMID 28628672]; ivermectin [PMID 32959892]; lead(0) [PMID 28903495].
MICAL1 is affected by nickel atom [PMID 25583101]; nitrogen oxide [PMID 34941772]; ozone [PMID 35430440]; quercetin [PMID 21632981]; sodium arsenite [PMID 29301061, 29361514]; sunitinib [PMID 31533062]; testosterone [PMID 21592394]; trichostatin A [PMID 24935251, 26272509, 27188386]; troglitazone [PMID 19140230]; valproic acid [PMID 23179753, 24383497, 24935251, 25979313, 26272509, 27188386 and 1 more].